Organism: Homo sapiens
Source: DisGeNet, disease

Members (115):
ABCC4, ABLIM1, ADARB2, AFF3, AGBL4, AKAP7, ANO4, APPL2, ATP1B1, BCAR3, BPIFA2, C19orf18, C5orf63, CADPS2, CCDC91, CD274, CDCP1, CDH13, CERS6, CFTR, CHCHD3, CHD1L, CHRM2, CHRNA5, CNR1, COLEC12, CSMD1, CSMD3, CSRNP3, CSRP3, CTNNA3, CXCL14, CYP2D6, DDX1, DNAH8, DOCK1, DRD2, DSCAM, EHHADH, EIPR1, ETV6, FAAH, FAM184A, FAM184B, FARP1, FHIT, FHOD3, FKBP15, FRMD4A, GBA3
GRIA4, GRIK2, GRM5, GRM7, HSPA12A, HYCC1, INSR, KLF12, LDLRAD3, LIMCH1, LRMDA, MACROD2, MKNK1, MPC1, MPP7, MSRA, MYO5C, MYO6, NME7, NPY, NRCAM, NRXN3, OPRD1, OPRM1, OR51E1, PACS1, PARVA, PATJ, PBX1, PCDH15, PDE1C, PIWIL1, PLA2R1, PMAIP1, POLR1D, PRKCE, PRKCH, PRPF4, QSOX1, RAD51B, RHBDD3, RTL6, SAMD4A, SEMA6D, SLC10A2, SLC22A3, SLC2A13, SLC45A2, SLC6A4, SLK
SPMIP5, SYNE1, TENM2, THSD4, TIAM2, TMPRSS7, TTC21B, WDR11, XKR4, XPO6, XYLT1, ZNF366, ZNF385D, ZNF606, ZNF804A

Category: Organic Mental Disorders, Substance-Induced